ACAA1 (Homo sapiens): relations recorded in Recon X
Pathway Commons derived these pairs by rule from the database's reactions. Any PMIDs belong to those reactions, and may not test the pair.

ACAA1 catalyses a step that follows the step catalysed by ABCD1 [PMID 7876265, 11124748, 11411544, 17039367, 18854420, 20558530 and 1 more]; ABCD2 [PMID 11124748, 17039367, 18854420, 20626744]; ABCD3 [PMID 1679347, 7487879, 8188243, 11356164, 11591435, 12814641 and 1 more]; ACAA2 [PMID 3597357, 4062874, 9469587, 9819701, 10407780, 10502673 and 1 more]; ACADM [PMID 2565344, 3597357, 4062874, 10502673]; ACADS [PMID 2565344, 3597357, 4062874, 10502673]; ACAT1 [PMID 676035, 3597357, 4062874, 5725512, 6766863, 10502673 and 2 more]; ACAT2 [PMID 1679347, 3821403, 6766863, 7487879, 7649996, 7775433 and 29 more]; ACOT2 [PMID 1679347, 3597357, 3821403, 4062874, 6766863, 7487879 and 34 more]; ACOT4 [PMID 1679347, 3821403, 6766863, 7487879, 7649996, 7775433 and 41 more]; ACOT7 [PMID 3597357, 4062874, 6766863, 10502673, 11013297, 11330072]; ACOT8 [PMID 1121274, 1679347, 3746130, 3821403, 6378901, 6766863 and 48 more]; ACOX1 [PMID 1047780, 3821403, 7649996, 7775433, 7876265, 7923814 and 26 more]; ACOX3 [PMID 1047780, 1679347, 7487879, 7649996, 7775433, 7923814 and 15 more]; ACSL1 [PMID 1679347, 3821403, 7487879, 7649996, 7775433, 7876265 and 31 more]; ACSL3 [PMID 1679347, 3821403, 7487879, 7649996, 7775433, 7876265 and 31 more]; ACSL4 [PMID 1679347, 3821403, 7487879, 7649996, 7775433, 7876265 and 31 more]; ACSL5 [PMID 1679347, 3821403, 7487879, 7649996, 7775433, 7876265 and 31 more]; ACSS1 [PMID 3597357, 4062874, 10502673, 11150295]; ALDH1B1 [PMID 3597357, 4062874, 10453733, 10502673, 11047755]; ALDH2 [PMID 3597357, 4062874, 10453733, 10502673, 11047755]; ALDH3A2 [PMID 3597357, 4062874, 10453733, 10502673, 11047755]; ALDH6A1 [PMID 1527093, 3597357, 4062874, 10502673, 10947204]; ALDH7A1 [PMID 3597357, 4062874, 10453733, 10502673, 11047755]; ALDH9A1 [PMID 3597357, 4062874, 10453733, 10502673, 11047755].
ACAA1 catalyses a step that follows the step catalysed by ALDOB [PMID 1679347, 1735445, 1988962, 2355017, 3821403, 6361812 and 31 more]; ALDOC [PMID 1679347, 1735445, 1988962, 2355017, 3821403, 6361812 and 31 more]; AMACR [PMID 11060359]; BAAT [PMID 1679347, 3821403, 6766863, 7487879, 7649996, 7775433 and 43 more]; CFAP410 [PMID 340460, 1735445, 1988962, 2115809, 2355017, 2923620 and 14 more]; COQ3 [PMID 1965190, 3597357, 4062874, 7380842, 10502673, 10777520 and 1 more]; CRAT [PMID 1679347, 2351134, 3597357, 3759988, 3821403, 4062874 and 41 more]; CROT [PMID 2005, 1679347, 3821403, 6766863, 7487879, 7649996 and 34 more]; DBI [PMID 8001684, 9827430, 11859412, 15060085, 16908521, 20511713]; ECHS1 [PMID 3597357, 4062874, 10502673]; ECI2 [PMID 2303409, 7876265, 7923814, 9568246, 9920399, 10407780 and 7 more]; EHHADH [PMID 486181, 1651711, 1679347, 6766863, 6798973, 7487879 and 25 more]; ELOVL1 [PMID 6766863, 8584017, 10970790, 11330072, 23689133]; ENTPD1 [PMID 3081514, 3597357, 4062874, 10502673]; ENTPD3 [PMID 3081514, 3597357, 4062874, 10502673]; ENTPD8 [PMID 3081514, 3597357, 4062874, 10502673]; FASN [PMID 1550553, 1651711, 1679347, 6766863, 7150615, 7567999 and 6 more]; GCDH [PMID 10625688, 13163064, 13630913, 15105273, 15659606, 16040613]; GNPAT [PMID 1679347, 3821403, 6766863, 7487879, 7649996, 7775433 and 34 more]; HADH [PMID 2817332, 3597357, 4062874, 6766863, 7567999, 7946524 and 4 more]; HADHB [PMID 3597357, 4062874, 9469587, 9819701, 10407780, 10502673]; HMGCL [PMID 7649996, 7775433, 7923814, 8027038, 9568246, 9862787 and 7 more]; HMGCR [PMID 2991281, 6766863, 8584017, 10698924, 11330072]; HSD17B10 [PMID 6766863, 7567999, 7946524, 9553139, 11330072, 11969204]; HSD17B4 [PMID 486181, 1651711, 1679347, 3821403, 6766863, 6798973 and 44 more].
ACAA1 catalyses a step that follows the step catalysed by IDH1 [PMID 1679347, 1735445, 1988962, 2355017, 3821403, 6361812 and 32 more]; IDH2 [PMID 1679347, 1735445, 1988962, 2355017, 3821403, 6361812 and 32 more]; ITPA [PMID 1679347, 1735445, 1988962, 2355017, 3821403, 6361812 and 31 more]; LEFTY1 [PMID 3597357, 4062874, 9214289, 10502673]; MARK1 [PMID 340460, 1735445, 1988962, 2115809, 2355017, 2923620 and 14 more]; MECR [PMID 4452359, 6137188, 7567999, 7834997, 8962082, 11750882]; MLYCD [PMID 3597357, 4062874, 7649996, 7775433, 7923814, 9568246 and 11 more]; NME1 [PMID 1735445, 1988962, 2355017, 6361812, 7892212, 8584017]; NME1-NME2 [PMID 1735445, 1988962, 2355017, 6361812, 7892212, 8584017]; NME2 [PMID 1735445, 1988962, 2355017, 6361812, 7892212, 8584017]; NME3 [PMID 1735445, 1988962, 2355017, 6361812, 7892212, 8584017]; NME4 [PMID 1735445, 1988962, 2355017, 6361812, 7892212, 8584017]; NME5 [PMID 1735445, 1988962, 2355017, 6361812, 7892212, 8584017]; NME6 [PMID 1735445, 1988962, 2355017, 6361812, 7892212, 8584017]; NME7 [PMID 1735445, 1988962, 2355017, 6361812, 7892212, 8584017]; OLAH [PMID 7567999, 9159116]; OXSM [PMID 1550553, 1651711, 1679347, 7150615, 8188243, 8687463 and 3 more]; PECR [PMID 4452359, 6137188, 7567999, 7834997, 8962082, 11750882]; PFKL [PMID 340460, 1735445, 1988962, 2115809, 2355017, 2923620 and 14 more]; PFKM [PMID 340460, 1735445, 1988962, 2115809, 2355017, 2923620 and 14 more]; PFKP [PMID 340460, 1735445, 1988962, 2115809, 2355017, 2923620 and 14 more]; PGAP1 [PMID 8584017, 14734546]; PKLR [PMID 1735445, 1988962, 2355017, 6361812, 7892212, 8584017]; PKM [PMID 1735445, 1988962, 2355017, 6361812, 7892212, 8584017]; PPCDC [PMID 438652, 6173037, 8584017, 10749848, 10884298, 15026425].
ACAA1 catalyses a step that follows the step catalysed by PPCS [PMID 1550553, 1651711, 1679347, 7150615, 8188243, 8687463 and 8 more]; PYCR1 [PMID 3597357, 4062874, 9214289, 10502673]; PYCR2 [PMID 3597357, 4062874, 9214289, 10502673]; PYCR3 [PMID 3597357, 4062874, 9214289, 10502673]; RPL36A [PMID 10625688, 11923312, 12906824, 13630913, 15105273, 15659606 and 2 more]; SCP2 [PMID 1679347, 1703300, 3597357, 3821403, 4062874, 7487879 and 31 more]; SGPL1 [PMID 8584017, 11018465, 14570870]; SLC27A2 [PMID 1679347, 3821403, 7487879, 7649996, 7775433, 7876265 and 32 more]; SLC27A5 [PMID 6639941, 8584017]; SOAT1 [PMID 6766863, 8407899, 8584017, 9020103, 9857049, 11330072 and 1 more]; SPR [PMID 1550553, 1651711, 1679347, 7150615, 8188243, 8687463 and 3 more]; TUBA8 [PMID 3821403, 7567999, 7649996, 7775433, 7846063, 7876265 and 28 more]; VNN1 [PMID 3597357, 4062874, 10453733, 10502673, 11047755]; VNN2 [PMID 3597357, 4062874, 10453733, 10502673, 11047755]; VNN3P [PMID 3597357, 4062874, 10453733, 10502673, 11047755].
ACAA1 catalyses a step that precedes the step catalysed by ABCD1 [PMID 1679347, 17039367, 18854420]; ACAT2 [PMID 1679347, 3821403, 6766863, 7487879, 7649996, 7775433 and 29 more]; ACOT2 [PMID 1679347, 10092594, 10944470]; ACOT4 [PMID 1679347, 7487879, 7649996, 7775433, 7923814, 8188243 and 26 more]; ACOT8 [PMID 1121274, 1679347, 3746130, 6378901, 6766863, 7487879 and 38 more]; ACOX1 [PMID 1047780, 1679347, 6766863, 7775433, 7876265, 7923814 and 13 more]; ACOX2 [PMID 6766863, 7775433, 8387517, 10407780, 11330072, 12054595]; ACOX3 [PMID 1047780, 6766863, 7775433, 7923814, 8973539, 9568246 and 6 more]; ACSL1 [PMID 7649996, 7775433, 7923814, 8584017, 9568246, 9784915 and 12 more]; ACSL3 [PMID 7649996, 7775433, 7923814, 8584017, 9568246, 9784915 and 11 more]; ACSL4 [PMID 7649996, 7775433, 7923814, 8584017, 9568246, 9784915 and 11 more]; ACSL5 [PMID 7649996, 7775433, 7923814, 8584017, 9568246, 9784915 and 11 more]; ALDH1B1 [PMID 3597357, 4062874, 10453733, 10502673, 11047755]; ALDH2 [PMID 3597357, 4062874, 10453733, 10502673, 11047755]; ALDH3A2 [PMID 3597357, 4062874, 10453733, 10502673, 11047755]; ALDH7A1 [PMID 3597357, 4062874, 10453733, 10502673, 11047755]; ALDH9A1 [PMID 3597357, 4062874, 10453733, 10502673, 11047755]; ALDOB [PMID 1679347, 1735445, 1988962, 2355017, 6361812, 7649996 and 11 more]; ALDOC [PMID 1679347, 1735445, 1988962, 2355017, 6361812, 7649996 and 11 more]; AMACR [PMID 11060359]; AUH [PMID 3597357, 4062874, 8824301, 10502673]; BAAT [PMID 1679347, 7487879, 7649996, 7775433, 7923814, 8188243 and 24 more]; CAT [PMID 1679347, 3821403, 7487879, 7649996, 7876265, 8188243 and 23 more]; CFAP410 [PMID 340460, 2115809, 2923620, 3338458, 3597357, 4062874 and 8 more]; CRAT [PMID 1679347, 2351134, 3821403, 6766863, 7487879, 7649996 and 35 more].
ACAA1 catalyses a step that precedes the step catalysed by CROT [PMID 2005, 1679347, 7487879, 7649996, 7775433, 7829107 and 21 more]; DECR2 [PMID 12054595]; ECHS1 [PMID 3597357, 4062874, 8824301, 10502673]; ECI2 [PMID 2303409, 7923814, 9568246, 9920399, 10407780, 10419495 and 6 more]; ENTPD1 [PMID 3081514, 3597357, 4062874, 10502673]; ENTPD3 [PMID 3081514, 3597357, 4062874, 10502673]; ENTPD8 [PMID 3081514, 3597357, 4062874, 10502673]; GCDH [PMID 10625688, 13163064, 13630913, 15105273, 15659606, 16040613]; HADH [PMID 7567999, 7946524, 11969204]; HADHB [PMID 3597357, 4062874, 7639525, 8824301, 10502673]; HSD17B10 [PMID 7567999, 7946524, 11969204]; HSD17B4 [PMID 7567999, 7649996, 7775433, 7846063, 7923814, 7946524 and 13 more]; IDH1 [PMID 1735445, 1988962, 2355017, 6361812, 7892212]; IDH2 [PMID 1735445, 1988962, 2355017, 6361812, 7892212]; LEFTY1 [PMID 3597357, 4062874, 9214289, 10502673]; MARK1 [PMID 340460, 2115809, 2923620, 3338458, 3597357, 4062874 and 8 more]; MECR [PMID 4452359, 6137188, 7567999, 7834997, 8962082, 11750882]; MSMO1 [PMID 7946524, 11969204]; OLAH [PMID 7567999, 9159116]; PECR [PMID 4452359, 6137188, 7567999, 7834997, 8962082, 11750882]; PFKL [PMID 340460, 2115809, 2923620, 3338458, 3597357, 4062874 and 8 more]; PFKM [PMID 340460, 2115809, 2923620, 3338458, 3597357, 4062874 and 8 more]; PFKP [PMID 340460, 2115809, 2923620, 3338458, 3597357, 4062874 and 8 more]; PPCDC [PMID 438652, 6173037, 8584017, 10625688, 10749848, 10884298 and 6 more]; PYCR1 [PMID 3597357, 4062874, 9214289, 10502673].
ACAA1 catalyses a step that precedes the step catalysed by PYCR2 [PMID 3597357, 4062874, 9214289, 10502673]; PYCR3 [PMID 3597357, 4062874, 9214289, 10502673]; SCP2 [PMID 1679347, 1703300, 7487879, 7649996, 7775433, 7923814 and 13 more]; SLC27A2 [PMID 7649996, 7775433, 7923814, 8584017, 9568246, 9784915 and 14 more]; SLC27A5 [PMID 6639941, 8584017]; TUBA8 [PMID 2303409, 7567999, 7649996, 7775433, 7846063, 7923814 and 21 more]; VNN1 [PMID 3597357, 4062874, 10453733, 10502673, 11047755]; VNN2 [PMID 3597357, 4062874, 10453733, 10502673, 11047755]; VNN3P [PMID 3597357, 4062874, 10453733, 10502673, 11047755].
ACAA1 controls consumption of (15Z)-tetracosenoyl-CoA [PMID 20626744]; (2-trans,6-cis)-dodeca-2,6-dienoyl-CoA [PMID 20558530]; (3Z,6Z)-dodecadienoyl-CoA [PMID 7923814, 9568246, 9920399, 10407780]; (4Z,7Z,10Z,13Z,16Z)-docosapentaenoyl-CoA; (4Z,7Z,10Z,13Z,16Z,19Z)-docosahexaenoyl-CoA; (5Z,8Z,11Z,14Z,17Z)-icosapentaenoyl-CoA; (6Z,9Z,12Z,15Z)-octadecatetraenoyl-CoA [PMID 20558530]; (6Z,9Z,12Z,15Z,18Z)-tetracosapentaenoyl-CoA; (6Z,9Z,12Z,15Z,18Z,21Z)-tetracosahexaenoyl-CoA; (9Z,12Z,15Z,18Z)-tetracosatetraenoyl-CoA; (9Z,12Z,15Z,18Z,21Z)-Tetracosaheptaenoyl-CoA; 14-demethyllanosterol [PMID 7946524, 11969204]; 3,4-dihydroxymandelaldehyde [PMID 3466164, 10424772, 11958479]; 3,4-dihydroxymandelic acid [PMID 3466164, 10424772, 11958479]; 3-oxodecanoyl-CoA [PMID 1679347]; 3-oxohexacosanoyl-CoA [PMID 1679347]; 3-oxolauroyl-CoA [PMID 1679347]; 3-oxooctadecanoyl-CoA [PMID 1679347]; 3-oxopalmitoyl-CoA(4-) [PMID 1679347]; 3-oxotetradecanoyl-CoA [PMID 1679347]; 4,4-dimethyl-5alpha-cholesta-8,14,24-trien-3beta-ol [PMID 7946524, 11969204]; N-[(R)-4-phosphonatopantothenoyl]-L-cysteinate(3-) [PMID 10625688, 13630913, 15105273, 15659606, 16040613]; N-[(R)-pantothenoyl]-L-cysteinate [PMID 10625688, 13630913, 15105273, 15659606, 16040613]; acetyl-CoA(4-) [PMID 7649996, 7775433, 7923814, 9568246, 9862787, 9920399 and 5 more]; adipoyl-CoA [PMID 9827430, 15060085].
ACAA1 controls consumption of coenzyme A(4-) [PMID 1679347, 3821403, 6766863, 7487879, 7649996, 7775433 and 30 more]; coenzyme Q10 [PMID 3597357, 4062874, 10502673]; decanoyl-CoA(4-) [PMID 11411544]; gamma-linolenoyl-CoA(4-) [PMID 7775433, 10407780]; hexacosanoyl-CoA; hexadecanoic acid [PMID 8584017]; icosanoyl-CoA; lauroyl-CoA(4-) [PMID 11411544]; myristoyl-CoA(4-) [PMID 11411544]; octanoyl-CoA(4-) [PMID 11411544]; palmitoyl-CoA(4-) [PMID 7876265, 11411544]; palmitoyl-[acyl-carrier protein] [PMID 7567999]; pristanoyl-CoA [PMID 1679347, 7487879, 8188243, 11591435, 12814641, 15599942]; propionyl-CoA(4-) [PMID 3597357, 4062874, 10502673, 11060359]; stearoyl-CoA(4-); tetracosanoyl-CoA; trans-Hexadec-2-enoyl-[acp] [PMID 7567999]; trans-Tetradec-2-enoyl-[acp] [PMID 7567999]; trans-dec-2-enoyl-CoA [PMID 20558530]; trans-dodec-2-enoyl-CoA(4-) [PMID 10709653, 11296696, 11330072, 16766224]; trans-hex-2-enoyl-CoA [PMID 20064629].
ACAA1 controls production of (3Z,6Z)-dodecadienoyl-CoA [PMID 7923814, 9568246, 9920399, 10407780, 20558530]; (4Z,7Z,10Z,13Z,16Z)-docosapentaenoyl-CoA; (4Z,7Z,10Z,13Z,16Z,19Z)-docosahexaenoyl-CoA [PMID 8656081, 11734571]; (5Z,8Z,11Z,14Z,17Z)-icosapentaenoyl-CoA; (6Z,9Z,12Z,15Z)-octadecatetraenoyl-CoA; (7Z,10Z,13Z,16Z,19Z)-docosapentaenoyl-CoA; 14-demethyllanosterol [PMID 7946524, 11969204]; 3,4-dihydroxymandelaldehyde [PMID 3466164, 10424772, 11958479]; 3,4-dihydroxymandelic acid [PMID 3466164, 10424772, 11958479]; 4,4-dimethyl-5alpha-cholesta-8,14,24-trien-3beta-ol [PMID 7946524, 11969204]; N-[(R)-4-phosphonatopantothenoyl]-L-cysteinate(3-) [PMID 10625688, 13630913, 15105273, 15659606, 16040613]; N-[(R)-pantothenoyl]-L-cysteinate [PMID 10625688, 13630913, 15105273, 15659606, 16040613]; acetyl-CoA(4-) [PMID 1679347, 3821403, 6766863, 7487879, 7649996, 7775433 and 29 more]; acryloyl-CoA(4-) [PMID 3597357, 4062874, 10502673]; adenosine 5'-monophosphate [PMID 8584017]; adipoyl-CoA [PMID 9827430, 15060085]; arachidonoyl-CoA(4-); butyryl-CoA(4-) [PMID 11356164, 20064629]; cis-dodec-3-enoyl-CoA(4-) [PMID 10709653, 11296696, 11330072, 16766224]; coenzyme A(4-) [PMID 7649996, 7775433, 7923814, 9568246, 9862787, 9920399 and 5 more]; decanoyl-CoA(4-) [PMID 1679347, 10709653, 11296696, 11330072, 11411544, 16766224]; gamma-linolenoyl-CoA(4-) [PMID 7775433, 10407780]; hydrogen peroxide [PMID 1679347, 3821403, 7487879, 7649996, 7876265, 8188243 and 18 more]; icosanoyl-CoA [PMID 11124748]; lauroyl-CoA(4-) [PMID 1679347, 11411544].
ACAA1 controls production of myristoyl-CoA(4-) [PMID 1679347, 7876265, 11411544]; octanoyl-CoA(4-) [PMID 1679347, 11411544, 20558530]; palmitoyl-CoA(4-) [PMID 1679347, 8584017]; palmitoyl-[acyl-carrier protein] [PMID 7567999]; propionyl-CoA(4-) [PMID 1679347, 7487879, 8188243, 11060359, 11591435, 12814641 and 1 more]; stearoyl-CoA(4-); succinyl-CoA(5-) [PMID 9827430, 15060085]; tetracosanoyl-CoA [PMID 1679347]; trans-Hexadec-2-enoyl-[acp] [PMID 7567999]; trans-Tetradec-2-enoyl-[acp] [PMID 7567999]; ubiquinol-10 [PMID 3597357, 4062874, 10502673].
ACAA1 is in a complex with ACOX1; ACOX3; EHHADH; HSD17B4; TUBA8.